SLC16A1 (Homo sapiens): relations recorded in HumanCyc
These relations were computed from reaction records, so a cited paper may support only one of the underlying steps.

SLC16A1 catalyses a step that precedes the step catalysed by AACS; ACSS1; ACSS2 [PMID 10843999]; ACSS3; AGXT [PMID 6783036]; AGXT2; BDH1 [PMID 1639787]; BDH2 [PMID 16380372]; GPT [PMID 1931970]; GPT2 [PMID 11863375]; LDHA [PMID 11276087]; LDHAL6A; LDHAL6B; LDHB [PMID 11276087]; LDHC [PMID 11276087]; OXCT1 [PMID 6016620]; TYW1; VDAC1 [PMID 23233904]; VDAC2; VDAC3.
SLC16A1 controls transport of the chemical acetate; acetoacetate; lactate; monocarboxylic acid anion; poly[(R)-3-hydroxybutanoate]; pyruvate [PMID 8124722, 9786900, 10493836, 10590411, 12657613, 13929721 and 4 more].